SOCS5: pathway-derived functional interactions
Reactome functional interaction network. Organism: Homo sapiens.

SOCS5 inhibits (-) [inhibition, same complex, shared input] IL4, IL4R, JAK2.
SOCS5 inhibits (-) [inhibition] IL2RG, JAK1, JAK3.
SOCS5 is acted on by [catalysis] COPS2, COPS3, COPS4, COPS5, COPS6, COPS7A, COPS7B, COPS8, GPS1.
SOCS5 is functionally linked, without direction, to [same complex, shared input] CAND1, CCDC22, COMMD1, DCUN1D1, IL13RA1, NEDD8, TYK2, UBE2F.
SOCS5 is functionally linked, without direction, to [same complex] CUL5, ELOB, ELOC, RNF7.